Interplay between Foxd3 and Mitf regulates cell fate plasticity in the zebrafish neural crest
Interplay between Foxd3 and Mitf regulates cell fate plasticity in the zebrafish neural crest. Kevin Curran, et al. Dev Biol. ;344(1):107-118. PMC2909359, F8

We propose a model for pigment cell lineages that includes two pathways for melanophores and iridophores to differentiate. Pigment cells may develop directly from neural crest cells or transit through a bi-potent pigment precursor stage. Between 18–24 hpf, neural crest cells begin to express lineage-specific markers. Xanthoblasts require csf1r and commit to the pteridine pigment synthesis pathway, as indicated by aox3 expression. Iridoblasts require ltk and continue along the purine synthesis pathway as indicated by pnp4a expression. Melanoblasts require mitfa and continue along the melanin synthesis pathway as indicated by dct expression. In addition, some mitfa+ cells will retain the capacity to produce either melanophores or iridophores, a process regulated by expression of Foxd3. Foxd3 is initially expressed in all neural crest cells at 18 hpf, then downregulated. Foxd3 reappears in approximately half of mitfa+ bi-potent precursors at 24 hpf, resulting in repression of mitfa, activation of pnp4a and promotion to an iridophore fate. A reciprocal population will remain Foxd3 negative, continue mitfa expression and follow the melanophore path.

Possible Homo sapiens genes, matched automatically to the figure's text: CSF1R, FOXD3, DCT, ITK
